Source: MetaCyc pathway diagram

Processes:
1. NAD+ + UDP-α-D-glucose => NADH + H+ + UDP-3-dehydro-α-D-glucose
   catalysed by: RifL
2. UDP-3-dehydro-α-D-glucose + gln => 2-oxoglutaramate + UDP-α-D-kanosamine
   catalysed by: RifK
3. H2O + UDP-α-D-kanosamine => UDP + H+ + kanosamine

This is the pathway kanosamine biosynthesis I

Identifier: PWY-5978
